Peptidoglycan recycling in Sodalis glossinidius (strain morsitans)

Class: Cell wall biogenesis

Member: Anhydro-N-acetylmuramic acid kinase, gene anmK (SG1445), UniProt Q2NT05, EC 2.7.1.170
  1,6-anhydro-N-acetyl-beta-muramate + ATP + H2O = N-acetyl-D-muramate 6-phosphate + ADP + H(+) [RHEA:24952]
  Evidence for the pathway: by sequence model
